Reactions and enzymes of one metabolic pathway
1. N-acetyl-alpha-D-glucosamine 1-phosphate = N-acetyl-D-glucosamine 6-phosphate
   enzyme: phosphoglucomutase (alpha-D-glucose-1,6-bisphosphate-dependent) (EC 5.4.2.2) [Homo sapiens PGM1, PGM2; Mus musculus Pgm1, Pgm2; Saccharomyces cerevisiae S288C PGM1, PGM2; Escherichia coli K-12 pgm; Arabidopsis thaliana At1g23190, At1g70730, PGMP; Bacillus subtilis subsp. subtilis str. 168 pgcA]; phosphoacetylglucosamine mutase (EC 5.4.2.3) [Homo sapiens PGM3; Mus musculus Pgm3; Saccharomyces cerevisiae S288C PCM1; Arabidopsis thaliana DRT101]; phosphomannomutase (EC 5.4.2.8) [Homo sapiens PMM1, PMM2; Mus musculus Pmm1, Pmm2; Saccharomyces cerevisiae S288C SEC53; Escherichia coli K-12 manB; Arabidopsis thaliana PMM]
   note: intermediate (see [CPD:C04461]); natural substrates
   ids: KEGG R08193; MetaCyc PHOSACETYLGLUCOSAMINEMUT-RXN; SABIO-RK 11321; BRENDA BR19
2. UTP + N-acetyl-alpha-D-glucosamine 1-phosphate = diphosphate + UDP-N-acetyl-alpha-D-glucosamine
   enzyme: UDP-N-acetylglucosamine diphosphorylase (EC 2.7.7.23) [Homo sapiens UAP1; Mus musculus Uap1; Saccharomyces cerevisiae S288C QRI1; Escherichia coli K-12 glmU; Arabidopsis thaliana GLCNAC1PUT1, GLCNAC1PUT2; Bacillus subtilis subsp. subtilis str. 168 glmU]; UTP-monosaccharide-1-phosphate uridylyltransferase (EC 2.7.7.64) [Arabidopsis thaliana USP]; UDP-N-acetylgalactosamine diphosphorylase (EC 2.7.7.83) [Homo sapiens UAP1; Mus musculus Uap1; Arabidopsis thaliana GLCNAC1PUT1, GLCNAC1PUT2]; glucosamine-1-phosphate N-acetyltransferase (EC 2.3.1.157) [Escherichia coli K-12 glmU; Bacillus subtilis subsp. subtilis str. 168 glmU]
   note: natural substrates
   ids: KEGG R00416; MetaCyc NAG1P-URIDYLTRANS-RXN; SABIO-RK 870,871; BRENDA BR47870
3. alpha-D-glucose 6-phosphate = beta-D-fructofuranose 6-phosphate
   enzyme: glucose-6-phosphate isomerase (EC 5.3.1.9) [Homo sapiens GPI; Mus musculus Gpi; Saccharomyces cerevisiae S288C PGI1; Escherichia coli K-12 pgi; Arabidopsis thaliana PGI1, PGIC; Bacillus subtilis subsp. subtilis str. 168 pgi]
   note: reversible; natural substrates
   ids: KEGG R02740; MetaCyc PGLUCISOM-RXN; BRENDA BR240
4. acetyl-CoA + D-glucosamine 6-phosphate = CoA + N-acetyl-D-glucosamine 6-phosphate
   enzyme: glucosamine-phosphate N-acetyltransferase (EC 2.3.1.4) [Homo sapiens GNPNAT1; Mus musculus Gnpnat1; Saccharomyces cerevisiae S288C GNA1; Arabidopsis thaliana GNA1]
   note: natural substrates
   ids: KEGG R02058; MetaCyc GLUCOSAMINEPNACETYLTRANS-RXN; SABIO-RK 2075; BRENDA BR44040
5. L-glutamine + D-fructose 6-phosphate = L-glutamate + D-glucosamine 6-phosphate
   enzyme: glutamine-fructose-6-phosphate transaminase (isomerizing) (EC 2.6.1.16) [Homo sapiens GFPT1, GFPT2; Mus musculus Gfpt1, Gfpt2; Saccharomyces cerevisiae S288C GFA1, YMR084W; Escherichia coli K-12 glmS; Arabidopsis thaliana GFAT1; Bacillus subtilis subsp. subtilis str. 168 glmS]
   note: natural substrates
   ids: KEGG R00768; MetaCyc L-GLN-FRUCT-6-P-AMINOTRANS-RXN; SABIO-RK 33; BRENDA BR47674
6. ATP + alpha-D-glucose = ADP + D-glucose 6-phosphate
   enzyme: glucokinase (EC 2.7.1.2) [Saccharomyces cerevisiae S288C EMI2, GLK1; Escherichia coli K-12 glk; Bacillus subtilis subsp. subtilis str. 168 glcK]; fructokinase (EC 2.7.1.4) [Escherichia coli K-12 mak; Arabidopsis thaliana At2g31390, At1g06030, At1g06020, At3g59480, At4g10260, At1g66430, At5g51830, At1g50390; Bacillus subtilis subsp. subtilis str. 168 gmuE]; allose kinase (EC 2.7.1.55) [Escherichia coli K-12 alsK]; N-acetylglucosamine kinase (EC 2.7.1.59) [Homo sapiens NAGK; Mus musculus Nagk; Saccharomyces cerevisiae S288C NGK1; Escherichia coli K-12 nagK]; N-acylmannosamine kinase (EC 2.7.1.60) [Homo sapiens GNE, NAGK; Mus musculus Gne, Nagk; Escherichia coli K-12 nanK]; glucose-6-phosphatase (EC 3.1.3.9) [Homo sapiens G6PC1, G6PC2, G6PC3; Mus musculus G6pc1, G6pc2, G6pc3]; hexokinase (EC 2.7.1.1) [Homo sapiens HKDC1, HK1, HK2, HK3, GCK; Mus musculus Hkdc1, Hk1, Hk2, Hk3, Gck; Saccharomyces cerevisiae S288C HXK1, HXK2; Arabidopsis thaliana HXK1, HXK2, HXK3, At3g20040, At1g47840, At4g37840]
   note: natural substrates
   ids: KEGG R00299; MetaCyc GLUCOKIN-RXN; SABIO-RK 6915,793,9175; BRENDA BR47759,BS452237
Gene names in square brackets are Swiss-Prot proteins with that EC number.

Pathway: UDP-N-acetyl-D-glucosamine biosynthesis II (MetaCyc pathway; reactions matched in BKMS-react)